Ralgapb (MGI:MGI:2444531)
Organism: Mus musculus
Type: Gene Ontology causal activity model

Annotated activities:
- Ralgapb has GTPase activator activity [genetic interaction: PMID 21148297]
- Ralgapb acts causally upstream of or within regulation of protein localization [mutant phenotype: PMID 21148297]
- Ralgapb acts causally upstream of or within regulation of exocyst localization [mutant phenotype: PMID 21148297]
- Ralgapb acts causally upstream of or within activation of GTPase activity [genetic interaction: PMID 21148297]
- Ralgapb acts causally upstream of or within Ral protein signal transduction [mutant phenotype: PMID 21148297]